# Pratosartan (JAN/INN)
KEGG drug D01922
Also called: KD 3-671

Properties
  Formula: C25H26N6O
  Exact mass: 426.2168
  Mol weight: 426.51

Efficacy
  Antihypertensive, Angiotensin II receptor antagonist

Targets
  AGTR1

Pathways of the targets
  Calcium signaling pathway (hsa04020)
  Neuroactive ligand-receptor interaction (hsa04080)
  Vascular smooth muscle contraction (hsa04270)
  Renin-angiotensin system (hsa04614)

Interactions
  DDI search

Class
  Cardiovascular agent
  DG01925  Renin-angiotensin system inhibitor
  DG01495  Angiotensin II receptor antagonist
  DG03231  Antihypertensive
  DG01495  Angiotensin II receptor antagonist

Classification
  Drug groups > Cardiovascular agent > DG01925  Renin-angiotensin system inhibitor > DG01495  Angiotensin II receptor antagonist
  Drug groups > Cardiovascular agent > DG03231  Antihypertensive > DG01495  Angiotensin II receptor antagonist
  Target-based classification of drugs > G Protein-coupled receptors > Rhodopsin family > Angiotensin > AGTR1

Cross-references
  CAS: 153804-05-8
  PubChem: 7848984
  LigandBox: D01922
  NIKKAJI: J638.812D
